Curated chemical-gene interactions, Comparative Toxicogenomics Database
Organism: Rattus norvegicus

Interactions in context:
- the compound binds to and results in decreased activity of ESR1 protein (PMID 15348454)

Effects on cell and tissue processes:
- [Acetylcysteine co-treated with the compound] results in decreased gap junction channel activity, in Liver, Epithelial Cells, Cell Line (PMID 26023933)
- the compound results in decreased gap junction channel activity, in Liver, Epithelial Cells, Cell Line (PMID 26023933)
- tricyclodecane-9-yl-xanthogenate inhibits the reaction [[Acetylcysteine co-treated with the compound] results in decreased gap junction channel activity], in Liver, Epithelial Cells, Cell Line (PMID 26023933)
- U 0126 inhibits the reaction [[Acetylcysteine co-treated with the compound] results in decreased gap junction channel activity], in Liver, Epithelial Cells, Cell Line (PMID 26023933)

Compound: Benzoyl Peroxide (MeSH D001585)
